Candidate Homo sapiens genes, from OCR of the figure and alias matching: KRT1, RICTOR, SLC7A1

Caption: Illustration of the ILK signaling pathway generated using QIAGEN׳s Ingenuity®Pathway Analysis, differentially regulated under GAG interaction conditions. The proteins in red and green indicate higher and lower abundance levels under GAG interaction conditions, respectively. In addition, the figure also illustrates that TNF-α participates in the upstream regulation of this pathway. The arrows indicate predicted regulation, activation (→) or inhibition (⊢). The proteins used in this analysis were filtered using the following criteria: minimum of 2.0-fold change and quantitation ANOVA, p-value ≤ 0.05. ECM protein-extracellular protein; FAK - Focal adhesion kinase; PI3K − 1 Phosphatidyl inositol 3 kinase; ILKAP - Integrin-linked kinase-associated serine/threonine phosphatase 2C; ILK - Integrin-linked protein kinase; PARVβ- Parvin beta; RICTOR - Rapamycin-insensitive companion of mTOR; PXN – Paxilin; VCL – Vinculin; Filamin-binding LIM protein 1; KIND2 - Fermitin family homolog 2; TESK1 - Dual specificity testis-specific protein kinase 2; PARVα - Parvin alpha; PDK1 − 3-phosphoinositide-dependent protein kinase 1; AKT - Protein Kinase B; CASP3 - Caspase-3; PIP3 - Phosphatidylinositol (3,4,5)-trisphosphate; PIP2 - phosphatidylinositol biphosphate; PI3K − 1 Phosphatidyl inositol 3 kinase; PTEN - Phosphatidylinositol 3,4,5-trisphosphate 3-phosphatase and dual-specificity protein phosphatase PTEN; IRS - Insulin receptor substrate; PINCH - LIM and senescent cell antigen-like-containing domain protein; TB4 - Thymosin beta-4; RSU1 - Ras suppressor protein 1; RTK - Receptor tyrosine kinase; PP2A - Protein phosphatase 2A; NCK2 - Cytoplasmic protein NCK2; DOCK 180 - Dedicator of cytokinesis protein 180; TNFR - tumor necrosis factor receptor; GSK3 - Glycogen synthase kinase-3; JNK - c-Jun N-terminal Protein Kinase; mTOR - Serine/threonine-protein kinase mTOR; NACA - Nascent polypeptide-associated complex subunit alpha; ERK 1/2 - Mitogen-activated protein kinase ERK 1/2; CTNNβ - Catenin (Cadherin-Associated Protein), Beta; MSK 1/2 - Mitogen and stress activated protein kinase 1/2; CREB - Cyclic AMP-responsive element-binding protein; LEF 1- Lymphoid enhancer-binding factor 1; cJUN – Jun Proto-Oncogene; cFOS – FBJ Murine Osteosarcoma viral oncogene homolog; HIF 1α - Hypoxia-inducible factor 1-alpha; c-MYC - Myc proto-oncogene protein; iNOS - Nitric oxide synthase, inducible; COX2 - Prostaglandin G/H synthase 2; MMP9 - Matrix metalloproteinase-9; VEGF - Vascular endothelial growth factor; SLUG - Zinc finger protein SNAI2; FN1 – Fibronectin; RHO - Ras-like GTP-binding protein Rho; DSP – Desmoplakin; KRT 18 - Keratin, type I cytoskeletal 18; MUC – Mucin; VIM – Vimentin. (For interpretation of the references to color in this figure legend, the reader is referred to the web version of this article).
Paper: Dataset of differentially regulated proteins in HUVECs challenged with wild type and UGM1 mutant Aspergillus fumigatus strains. Gabriela Westerlund Peixoto Neves, et al. Data Brief. 2016 Dec;9:24-31. PMC5008054, F5
Pathway figure: Illustration of the ILK signaling pathway generated using QIAGEN׳s Ingenuity®Pathway Analysis, differentially regulated under GAG interaction conditions
